Pathway: glycogen biosynthesis
Organism: Corynebacterium glutamicum (strain R)

Class: Glycan biosynthesis

Member: Glucose-1-phosphate adenylyltransferase, gene glgC (cgR_1202), UniProt A4QD83, EC 2.7.7.27
  alpha-D-glucose 1-phosphate + ATP + H(+) = ADP-alpha-D-glucose + diphosphate [RHEA:12120]
  Evidence for the pathway: by sequence model
